RHEA:34655: botryococcene C-methyltransferase

Enzyme classification: EC 2.1.1.263, botryococcene C-methyltransferase
Equation: C30 botryococcene + 2 S-adenosyl-L-methionine = 3,20-dimethyl-1,2,21,22-tetradehydro-2,3,20,21-tetrahydrobotryococcene + 2 S-adenosyl-L-homocysteine + 2 H(+)
Participants:
- C30 botryococcene: CHEBI:70786; formula C30H50, charge 0; SMILES C=C[C@@](C)(/C=C/[C@H](C)CC/C=C(\C)CCC=C(C)C)CC/C=C(\C)CCC=C(C)C
- 2 x S-adenosyl-L-methionine [S-adenosyl-L-methionine zwitterion]: CHEBI:59789; formula C15H23N6O5S, charge 1; SMILES C[S+](CC[C@H]([NH3+])C(=O)[O-])C[C@H]1O[C@@H](n2cnc3c(N)ncnc32)[C@H](O)[C@@H]1O
- 3,20-dimethyl-1,2,21,22-tetradehydro-2,3,20,21-tetrahydrobotryococcene: CHEBI:70865; formula C32H54, charge 0; SMILES C=C[C@@](C)(/C=C/[C@H](C)CC/C=C(\C)CCC(C)C(=C)C)CC/C=C(\C)CCC(C)C(=C)C
- 2 x S-adenosyl-L-homocysteine [S-adenosyl-L-homocysteine zwitterion]: CHEBI:57856; formula C14H20N6O5S, charge 0; SMILES Nc1ncnc2c1ncn2[C@@H]1O[C@H](CSCC[C@H]([NH3+])C(=O)[O-])[C@@H](O)[C@H]1O
- 2 x H(+) [hydron]: CHEBI:15378; formula H, charge 1; SMILES [H+]
Reaction SMILES (left to right): C=C[C@@](C)(/C=C/[C@H](C)CC/C=C(\C)CCC=C(C)C)CC/C=C(\C)CCC=C(C)C.C[S+](CC[C@H]([NH3+])C(=O)[O-])C[C@H]1O[C@@H](N2C=NC3=C2N=CN=C3N)[C@H](O)[C@@H]1O.C[S+](CC[C@H]([NH3+])C(=O)[O-])C[C@H]1O[C@@H](N2C=NC3=C2N=CN=C3N)[C@H](O)[C@@H]1O>>C=C[C@@](C)(/C=C/[C@H](C)CC/C=C(\C)CCC(C)C(=C)C)CC/C=C(\C)CCC(C)C(=C)C.NC1=NC=NC2=C1N=CN2[C@@H]1O[C@H](CSCC[C@H]([NH3+])C(=O)[O-])[C@@H](O)[C@H]1O.NC1=NC=NC2=C1N=CN2[C@@H]1O[C@H](CSCC[C@H]([NH3+])C(=O)[O-])[C@@H](O)[C@H]1O.[H+].[H+]
Status: approved, chemically balanced.
Cross-references: MetaCyc RXN-13754; KEGG R10199
Comment: Mutli-step reaction: RHEA:34659 and RHEA:34671 Mutli-step reaction: RHEA:34667 and RHEA:34663

Enzymes curated in Swiss-Prot (1 proteins, 1 organisms):
- Botryococcus braunii (Green alga): TMT-3, Botryococcene C-methyltransferase (H2E7T7; experimental; PMID:22241476)

Literature: PMID:22241476
